Cmah (MGI:MGI:103227)
GO-CAM causal activity model. Organism: Mus musculus.

Annotated activities:
- Cmah has CMP-N-acetylneuraminate monooxygenase activity [direct assay: PMID 7608218]
- Cmah acts causally upstream of or within CMP-N-acetylneuraminate metabolic process [direct assay: PMID 7608218]
Other statements:
- Cmah (located in cytoplasm) [direct assay: PMID 7608218]